Organism: Homo sapiens
Source: CORUM
Purification: tandem affinity purification
Reference: PMID 14743216

Subunits (8):
- AZI2 (5-azacytidine induced 2): 5-azacytidine-induced protein 2
- CDC37 (cell division cycle 37, HSP90 cochaperone): Hsp90 co-chaperone Cdc37
- HSP90AA1 (heat shock protein 90 alpha family class A member 1): Heat shock protein HSP 90-alpha
- HSP90AB1 (heat shock protein 90 alpha family class B member 1): Heat shock protein HSP 90-beta
- TANK (TRAF family member associated NFKB activator): TRAF family member-associated NF-kappa-B activator
- TBK1 (TANK binding kinase 1): Serine/threonine-protein kinase TBK1
- TBKBP1 (TBK1 binding protein 1): TANK-binding kinase 1-binding protein 1
- TRAF2 (TNF receptor associated factor 2): TNF receptor-associated factor 2

Complex: Kinase maturation complex 2
Functions: intracellular signal transduction
